Calcitriol
Canis lupus familiaris, Comparative Toxicogenomics Database, MeSH D002117

Calcitriol affects the expression of protein:
- BCL2 (PMID 16080513)

Effects on cell and tissue processes:
- Calcitriol results in decreased apoptotic process, in Parathyroid Glands (PMID 11004217)
- Calcitriol results in decreased cell cycle, in Epithelium, Cell Line, Tumor (PMID 16080513)
- Calcitriol results in decreased cell cycle, in Parathyroid Glands (PMID 11004217)
- Calcitriol results in decreased cell population proliferation, in Epithelium, Cell Line, Tumor (PMID 16080513)
- Calcitriol results in decreased cell population proliferation, in Parathyroid Glands (PMID 11004217)
